LPS lipid A biosynthesis in Rickettsia bellii (strain RML369-C)

Class: Bacterial outer membrane biogenesis

Member: Lipid-A-disaccharide synthase, gene lpxB (RBE_0812), UniProt Q1RIC1, EC 2.4.1.182
  a lipid X + a UDP-2-N,3-O-bis[(3R)-3-hydroxyacyl]-alpha-D-glucosamine = a lipid A disaccharide + UDP + H(+) [RHEA:67828]
  Function: Condensation of UDP-2,3-diacylglucosamine and 2,3-diacylglucosamine-1-phosphate to form lipid A disaccharide, a precursor of lipid A, a phosphorylated glycolipid that anchors the lipopolysaccharide to the outer membrane of the cell.
  Evidence for the pathway: by sequence model
Member: UDP-3-O-acylglucosamine N-acyltransferase, gene lpxD (RBE_1189), UniProt Q1RH94, EC 2.3.1.191
  a UDP-3-O-[(3R)-3-hydroxyacyl]-alpha-D-glucosamine + a (3R)-hydroxyacyl-[ACP] = a UDP-2-N,3-O-bis[(3R)-3-hydroxyacyl]-alpha-D-glucosamine + holo-[ACP] + H(+) [RHEA:53836]
  Function: Catalyzes the N-acylation of UDP-3-O-acylglucosamine using 3-hydroxyacyl-ACP as the acyl donor. Is involved in the biosynthesis of lipid A, a phosphorylated glycolipid that anchors the lipopolysaccharide to the outer membrane of the cell.
  Evidence for the pathway: by sequence model
